# (Z,S)-Jasmolone + Pyrethroyl-CoA <=> Jasmolin II
KEGG reaction R13667

## Equation
(Z,S)-Jasmolone + Pyrethroyl-CoA <=> Jasmolin II
